Pathway figure: Schematic representation of the lignin biosynthetic pathway in plants
Paper: Lignification in Sugarcane: Biochemical Characterization, Gene Discovery, and Expression Analysis in Two Genotypes Contrasting for Lignin Content. Alexandra Bottcher, et al. Plant Physiol. 2013 Dec;163(4):1539-1557. PMC3850185, F1

Caption: Schematic representation of the lignin biosynthetic pathway in plants. PAL, Phe ammonia-lyase; C4H, cinnamate 4-hydroxylase; 4CL, 4-coumarate:CoA ligase; HCT, p-hydroxycinnamoyl-CoA:quinate shikimate p-hydroxycinnamoyl transferase; C3H, p-coumarate 3-hydroxylase; CCoAOMT, caffeoyl-CoA O-methyltransferase; CCR, cinnamoyl-CoA reductase; F5H, ferulate 5-hydroxylase; COMT, caffeic acid O-methyltransferase; CAD, cinnamyl alcohol dehydrogenase.
